Caption: (A) Proposed lovastatin biosynthetic pathway with 1-3 shown in their acidic forms. (B) Three putative substrates (tetra-, penta- and hepta-ketides) of LovC. (C) In vitro substrates. NADPH (compound 4) and NADH (compound 5) are discussed in the text.
Paper: Crystal structure and biochemical studies of the trans-acting polyketide enoyl reductase LovC from lovastatin biosynthesis. Brian D. Ames, et al. Proc Natl Acad Sci U S A. 2012 Jul 10;109(28):11144-11149. PMC3396468, F1
Pathway figure: Proposed lovastatin biosynthetic pathway with 1-3 shown in their acidic forms
